# kinesin family member 13
KEGG ortholog K17914
Symbol: KIF13

Pathways:
Motor proteins (map04814)

Functional classification:
KEGG Orthology (KO) > Brite Hierarchies > Protein families: signaling and cellular processes > Cytoskeleton proteins
Cytoskeleton proteins > Eukaryotic cytoskeleton proteins > Microtubules > Tubulin-binding proteins > Kinesins

Genes in model organisms:
Homo sapiens (human): KIF13B, KIF13A
Mus musculus (house mouse): Kif13a, Kif13b
Drosophila melanogaster (fruit fly): CG12964, Khc-73
Caenorhabditis elegans (nematode): klp-4
Rattus norvegicus (rat): Kif13b, Kif13a
Danio rerio (zebrafish): kif13bb, kif13a, kif13ba

Cross-references:
GO: 0003777

References:
Tong Y et al. Phosphorylation-independent dual-site binding of the FHA domain of KIF13 mediates phosphoinositide transport via centaurin alpha1. Proc Natl Acad Sci U S A 107:20346-51 (2010) doi:10.1073/pnas.1009008107
Delevoye C et al. AP-1 and KIF13A coordinate endosomal sorting and positioning during melanosome biogenesis. J Cell Biol 187:247-64 (2009) doi:10.1083/jcb.200907122
